mlaC, ABC transporter maintaining OM lipid asymmetry, periplasmic binding protein (Escherichia coli K-12)

Lipid-related gene in the LIPID MAPS Proteome Database (LMP007733). Gene ID 947710. UniProt P0ADV7.

Synonyms: ECK3181; JW3159; yrbC
Summary: The first 21 aa are predicted to be a Type I signal peptide. [More information is available at EcoGene: EG12798].
Disruption Phenotype: Mutation confers sensitivity to SDS-EDTA and leads to accumulation of phospholipid in the outer leaflet of the outer membrane. {ECO:0000269 PubMed:19383799}.
Function: Actively prevents phospholipid accumulation at the cell surface. Probably maintains lipid asymmetry in the outer membrane by retrograde trafficking of phospholipids from the outer membrane to the inner membrane. May transfer phospholipid across the periplasmic space and deliver it to the MlaFEDB complex at the inner membrane. {ECO:0000269 PubMed:19383799}.
Similarity: Belongs to the MlaC/ttg2D family. {ECO:0000305}.
Subcellular Location: Periplasm {ECO:0000305 PubMed:19383799}.
KEGG pathways: ABC transporters; Phospholipid transport system
GO function: phospholipid binding (IMP)
GO process: phospholipid transport (IMP)
GO component: periplasmic space (IEA)
Domains: Tol_tolerance_alpha; Ttg2/MlaC